ECHDC2 (Homo sapiens): relations recorded in Comparative Toxicogenomics Database
This database curates links between chemicals and genes. Its gene-to-gene pairs are inferred by rule, often only because both genes are linked to the same chemical, so the cited papers may not show a direct effect.

ECHDC2 has its expression controlled by NOG [PMID 27188386].
ECHDC2 is affected by (+)-catechin [PMID 24763279]; 5-aza-2'-deoxycytidine [PMID 23300844]; Vitamin E [PMID 19244175]; acrylamide [PMID 32763439]; aflatoxin B1 [PMID 20106945, 22100608, 27153756, 30157460]; all-trans-retinoic acid [PMID 21934132]; aristolochic acid A [PMID 33212167]; arsenite(3-) [PMID 23974009]; belinostat [PMID 27188386]; benzo[a]pyrene [PMID 20106945, 32234424]; bisphenol A [PMID 31601247]; cisplatin [PMID 23300844, 27392435]; copper(II) sulfate [PMID 19549813]; cyclosporin A [PMID 20106945]; dorsomorphin [PMID 27188386]; doxorubicin [PMID 29803840]; entinostat [PMID 27188386]; hydrogen peroxide [PMID 20044591]; nickel atom [PMID 25583101]; niclosamide [PMID 36318118]; ozone [PMID 35430440]; paracetamol [PMID 21420995, 25704631, 29067470]; perfluorononanoic acid [PMID 32588087]; phenylmercury acetate [PMID 26272509, 27188386]; progesterone [PMID 21540246].
ECHDC2 is affected by sodium arsenite [PMID 29301061]; sunitinib [PMID 31533062]; tert-butyl hydroperoxide [PMID 15336504]; thimerosal [PMID 27188386]; valproic acid [PMID 23179753, 27188386, 29501571].